1-acyl-sn-glycero-3-phospho-D-myo-inositol (Saccharomyces cerevisiae): relations recorded in KEGG
These relations were computed from reaction records, so a cited paper may support only one of the underlying steps.

1-acyl-sn-glycero-3-phospho-D-myo-inositol is used to produce 1-phosphatidyl-1D-myo-inositol [PMID 18094042, 18772128]; coenzyme A [PMID 18094042, 18772128].
1-acyl-sn-glycero-3-phospho-D-myo-inositol reacts with acyl-CoA [PMID 18094042, 18772128].